Category: Heart Rupture, Traumatic
Organism: Homo sapiens
Source: DisGeNet, disease

Members (3):
1. ALDH2, MYL1, TNNT2